Cyclazocine
organism not stated, Comparative Toxicogenomics Database, MeSH D003496

Interactions in context:
- Cyclazocine binds to and results in increased activity of OPRK1 protein (PMID 8968362, 9788768)
- Cyclazocine binds to and results in decreased activity of OPRM1 protein (PMID 9788768)
